CCT5: pathway-derived functional interactions
Reactome functional interaction network. Organism: Homo sapiens.

CCT5 acts on [activation] BBIP1, BBS1, BBS2, BBS4, BBS5, BBS7, BBS9, TTC8.
CCT5 is acted on by [expression control] MXI1, TAF1.
CCT5 is functionally linked, without direction, to [same complex, shared input] ACTB, CCNE1, DCAF7, GNB1, GNB2, GNB3, GNB4, GNB5, HDAC3, PDCL, RGS7, RGS9, SPHK1, STAT3, TP53, TUBA1A, TUBA1C, TUBA3D, TUBA4A, TUBB1, TUBB2A, TUBB2B, TUBB3, TUBB4A, TUBB4B, TUBB6, WRAP53.
CCT5 is functionally linked, without direction, to [same complex] BBS10, BBS12, CCT2, CCT3, CCT4, CCT6A, CCT7, CCT8, MKKS, TCP1, TUBA1B, TUBA3E, TUBA4B, TUBA8, TUBAL3.
CCT5 is functionally linked, without direction, to [shared input] PFDN1, PFDN2, PFDN4, PFDN5, PFDN6, VBP1.